Small Non-Coding RNAs in Human Cancer
Small Non-Coding RNAs in Human Cancer. Qunli Xiong, et al. Genes (Basel). 2022 Nov;13(11):2072. PMC9690286, F1

Formation of small non-coding RNAs. miRNA genes are transcribed by RNA polymerase (Pol) II to generate pri-miRNA, which is then processed by DGCR8 and Drosha to form pre-miRNA inside the nucleus. It is further exported to cytoplasm by Exportin5 and Ran-GTP. Dicer and TRBP in cytoplasm further cleave and process pre-miRNA into mature, short double-stranded miRNA. One strand of the mature miRNA duplex binds with Argonaute protein to form RISC, while another strand is degraded. siRNA is derived from long dsRNA produced by transcription of sense and antisense strands by RNA Pol II and viral infection. Then, dsRNA is processed by Dicer into siRNA duplex, of which one strand binds with Argonaute protein to form the siRNA-induced silencing complexes, while another strand is degraded as well. As for piRNA, piRNA genes are transcribed by RNA Pol II to produce pri-piRNA through the primary procession pathway. pri-piRNA is exported into the cytoplasm and cleaved into pre-piRNA. Then, pre-piRNA is processed by Zuc and Hen1 to form mature piRNA. Mature piRNA in complex with PIWI proteins to work. Additionally, Aub and AGO3 coupled with mature piRNA cleave transcript-bearing sites complementary to the piRNA sequence, thus amplifying mature piRNA species through the “ping-pong” cycle. As for tsRNA, after it is transcribed by RNA Pol III, pre-tRNA undergoes processes and modifications to form mature tRNA. Ribonuclease cleavage in various region of pre-tRNA and mature tRNA generates different types of tsRNAs, including 3′U tRF, 5′tRF, 3′tRF, i-tRF, 5′tiRNA, and 3′tiRNA. Abbreviations: miRNA, microRNA; DGCR8, double-stranded RNA-binding protein; pri-miRNA, primary miRNA; pre-miRNA, precursor miRNA; TRBP, TAR RNA binding protein; RISC, RNA- induced silencing complex; siRNA, small interfering RNA; dsRNA, double-stranded RNA; piRNA, PIWI-interacting RNA; pri-piRNA, primary piRNA; pre-piRNA, precursor miRNA; AGO3, Argonaute 3; tsRNA, tRNA-derived small RNA.

Candidate Homo sapiens genes, from OCR of the figure and alias matching: DROSHA, RAN, AGO3, MT-TA
Candidate Mus musculus genes, from OCR of the figure and alias matching: Drosha, Ran, Ago3, mt-Ta, Trf
